Acaca (MGI:MGI:108451)
Organism: Mus musculus
Type: Gene Ontology causal activity model

Annotated activities:
- Acaca has acetyl-CoA carboxylase activity [PMID 8954960]
- Acaca acts causally upstream of or within lipid homeostasis [PMID 17210641]
- Acaca acts causally upstream of or within protein metabolic process [PMID 17210641]
- Acaca acts causally upstream of or within lipid metabolic process [PMID 17210641]
- Acaca acts causally upstream of or within tissue homeostasis (occurs in plasma) [PMID 17210641]
- Acaca acts causally upstream of or within cellular response to prostaglandin E stimulus [PMID 23479225]
Other statements:
- Acaca (located in mitochondrion) [PMID 18614015]